# Biosynthesis of nucleotide sugars (part 1 of 3)
KEGG reference pathway map01250
Class: Pathway map

CMP-8eLeg5Ac7Ac biosynthesis, UDP-GlcNAc => CMP-8eLeg5Ac7Ac (module M01008):
(1) UDP-N-acetyl-alpha-D-glucosamine => UDP-2-acetamido-2,6-dideoxy-beta-L-arabino-hexos-4-ulose. Reaction R09697: UDP-N-acetyl-alpha-D-glucosamine <=> UDP-2-acetamido-2,6-dideoxy-beta-L-arabino-hexos-4-ulose + H2O [EC 4.2.1.115]. Catalysed by UDP-N-acetylglucosamine 4,6-dehydratase (pseB, fnlA, K15894); UDP-N-acetylglucosamine 4,6-dehydratase (elg1, pglF, K24336).
(2) UDP-2-acetamido-2,6-dideoxy-beta-L-arabino-hexos-4-ulose => UDP-4-amino-4,6-dideoxy-N-acetyl-beta-L-idosamine. Reaction R12606: UDP-2-acetamido-2,6-dideoxy-beta-L-arabino-hexos-4-ulose + L-Glutamate <=> UDP-4-amino-4,6-dideoxy-N-acetyl-beta-L-idosamine + 2-Oxoglutarate [EC 2.6.1.-]. Catalysed by UDP-4-amino-4,6-dideoxy-N-acetyl-beta-L-idosamine transaminase / UDP-N-acetylbacillosamine transaminase (elg2, lea2, K24280).
(3) UDP-4-amino-4,6-dideoxy-N-acetyl-beta-L-idosamine => UDP-2,4-diacetamido-2,4,6-trideoxy-beta-L-idose. Reaction R12561: UDP-4-amino-4,6-dideoxy-N-acetyl-beta-L-idosamine + Acetyl-CoA <=> UDP-2,4-diacetamido-2,4,6-trideoxy-beta-L-idose + CoA [EC 2.3.1.-]. Catalysed by UDP-4-amino-4,6-dideoxy-N-acetyl-beta-L-idosamine acetyltransferase (elg5, K24281).
(4) Reaction R12563: UDP-2,4-diacetamido-2,4,6-trideoxy-beta-L-idose <=> UDP-2,4-diacetamido-2,4,6-trideoxy-beta-L-gulose [EC 5.1.3.-]. Catalysed by UDP-2,4-diacetamido-2,4,6-trideoxy-beta-L-idose 2-epimerase (elg3, K24282).
(5) UDP-2,4-diacetamido-2,4,6-trideoxy-beta-L-gulose => 2,4-Diacetamido-2,4,6-trideoxy-beta-L-gulose. Reaction R12564: UDP-2,4-diacetamido-2,4,6-trideoxy-beta-L-gulose + H2O <=> 2,4-Diacetamido-2,4,6-trideoxy-beta-L-gulose + UDP [EC 3.6.1.-]. Catalysed by UDP-2,4-diacetamido-2,4,6-trideoxy-beta-L-gulopyranose hydrolase / UDP-2-acetamido-4-(D-alanylamino)-2,4,6-trideoxy-alpha-D-mannopyranose hydrolase (elg6, lea6, K24283).
(6) 2,4-Diacetamido-2,4,6-trideoxy-beta-L-gulose => 5,7-Diacetamido-3,5,7,9-tetradeoxy-L-glycero-D-galacto-non-2-ulosonic acid. Reaction R12565: 2,4-Diacetamido-2,4,6-trideoxy-beta-L-gulose + Phosphoenolpyruvate + H2O <=> 5,7-Diacetamido-3,5,7,9-tetradeoxy-L-glycero-D-galacto-non-2-ulosonic acid + Orthophosphate [EC 2.5.1.-]. Catalysed by 2,4-diacetamido-2,4,6-trideoxy-beta-L-gulose transferase (elg4, K24284).
(7) 5,7-Diacetamido-3,5,7,9-tetradeoxy-L-glycero-D-galacto-non-2-ulosonic acid => CMP-5,7-diacetamido-3,5,7,9-tetradeoxy-L-glycero-D-galacto-non-2-ulosonic acid. Reaction R12568: CTP + 5,7-Diacetamido-3,5,7,9-tetradeoxy-L-glycero-D-galacto-non-2-ulosonic acid <=> CMP-5,7-diacetamido-3,5,7,9-tetradeoxy-L-glycero-D-galacto-non-2-ulosonic acid + Diphosphate [EC 2.7.7.-]. Catalysed by N,N'-diacetyl-8-epilegionaminate cytidylyltransferase (elg7, K24285).

CMP-Leg5Ac7Ala biosynthesis, UDP-GlcNAc => CMP-Leg5Ac7Ala (module M01012):
(1) UDP-N-acetyl-alpha-D-glucosamine => UDP-2-acetamido-4-dehydro-2,6-dideoxyglucose. Reaction R10266: UDP-N-acetyl-alpha-D-glucosamine <=> UDP-2-acetamido-4-dehydro-2,6-dideoxyglucose + H2O [EC 4.2.1.135]. Catalysed by UDP-N-acetylglucosamine 4,6-dehydratase (pglF, K15912); UDP-N-acetylglucosamine 4,6-dehydratase (wbpM, wbgZ, K24300); UDP-N-acetylglucosamine 4,6-dehydratase (elg1, pglF, K24336); UDP-N-acetylglucosamine 4,6-dehydratase (pdeG, K28372).
(2) UDP-2-acetamido-4-dehydro-2,6-dideoxyglucose => UDP-2-acetamido-4-amino-2,4,6-trideoxy-alpha-D-glucose. Reaction R04529: UDP-2-acetamido-4-amino-2,4,6-trideoxy-alpha-D-glucose + 2-Oxoglutarate <=> UDP-2-acetamido-4-dehydro-2,6-dideoxyglucose + L-Glutamate [EC 2.6.1.34]. Catalysed by UDP-N-acetylbacillosamine transaminase (pglE, K15910); UDP-4-amino-4,6-dideoxy-N-acetyl-beta-L-idosamine transaminase / UDP-N-acetylbacillosamine transaminase (elg2, lea2, K24280).
(3) UDP-2-acetamido-4-amino-2,4,6-trideoxy-alpha-D-glucose => UDP-2-acetamido-4-(D-alanylamino)-2,4,6-trideoxy-alpha-D-glucopyranose. Reaction R12557: UDP-2-acetamido-4-amino-2,4,6-trideoxy-alpha-D-glucose + D-Alanine <=> UDP-2-acetamido-4-(D-alanylamino)-2,4,6-trideoxy-alpha-D-glucopyranose + H2O. Catalysed by UDP-N-acetylbacillosamine alanyltransferase (lea3, K24303).
(4) Reaction R12558: UDP-2-acetamido-4-(D-alanylamino)-2,4,6-trideoxy-alpha-D-glucopyranose <=> UDP-2-acetamido-4-(D-alanylamino)-2,4,6-trideoxy-alpha-D-mannopyranose [EC 5.1.3.-]. Catalysed by UDP-2-acetamido-4-(D-alanylamino)-2,4,6-trideoxy-alpha-D-glucose 2-epimerase (lea5, K24304).
(5) UDP-2-acetamido-4-(D-alanylamino)-2,4,6-trideoxy-alpha-D-mannopyranose => 2-Acetamido-4-(D-alanylamino)-2,4,6-trideoxy-D-mannopyranose. Reaction R12559: UDP-2-acetamido-4-(D-alanylamino)-2,4,6-trideoxy-alpha-D-mannopyranose + H2O <=> 2-Acetamido-4-(D-alanylamino)-2,4,6-trideoxy-D-mannopyranose + UDP [EC 3.6.1.-]. Catalysed by UDP-2,4-diacetamido-2,4,6-trideoxy-beta-L-gulopyranose hydrolase / UDP-2-acetamido-4-(D-alanylamino)-2,4,6-trideoxy-alpha-D-mannopyranose hydrolase (elg6, lea6, K24283).
(6) 2-Acetamido-4-(D-alanylamino)-2,4,6-trideoxy-D-mannopyranose => 5-N-Acetyl-7-N-(D-alanyl)-legionaminic acid. Reaction R12567: 2-Acetamido-4-(D-alanylamino)-2,4,6-trideoxy-D-mannopyranose + Phosphoenolpyruvate + H2O <=> 5-N-Acetyl-7-N-(D-alanyl)-legionaminic acid + Orthophosphate [EC 2.5.1.-]. Catalysed by 2-acetamido-4-(D-alanylamino)-2,4,6-trideoxy-D-mannopyranose transferase (lea4, K24306).
(7) 5-N-Acetyl-7-N-(D-alanyl)-legionaminic acid => CMP-5-N-acetyl-7-N-(D-alanyl)-legionaminic acid. Reaction R12562: 5-N-Acetyl-7-N-(D-alanyl)-legionaminic acid + CTP <=> CMP-5-N-acetyl-7-N-(D-alanyl)-legionaminic acid + Diphosphate [EC 2.7.7.-]. Catalysed by 5-N-acetyl-7-N-(D-alanyl)-legionaminic acid cytidylyltransferase (lea7, K24307).

CMP-Neu5Ac/Neu5Gc biosynthesis, animals, UDP-GlcNAc => CMP-Neu5Ac => CMP-Neu5Gc (module M00955):
(1) UDP-N-acetyl-alpha-D-glucosamine => N-Acetyl-D-mannosamine. Reaction R00414: UDP-N-acetyl-alpha-D-glucosamine + H2O <=> N-Acetyl-D-mannosamine + UDP [EC 3.2.1.183, 5.1.3.14]. Catalysed by UDP-N-acetylglucosamine 2-epimerase (hydrolysing) (siaA, neuC1, K08068); bifunctional UDP-N-acetylglucosamine 2-epimerase / N-acetylmannosamine kinase (GNE, K12409); UDP-N-acetylglucosamine 2-epimerase (hydrolysing) (neuC, nnaA, K24257).
(2) N-Acetyl-D-mannosamine => N-Acetyl-D-mannosamine 6-phosphate. Reaction R02705: ATP + N-Acetyl-D-mannosamine <=> ADP + N-Acetyl-D-mannosamine 6-phosphate [EC 2.7.1.60]. Catalysed by bifunctional UDP-N-acetylglucosamine 2-epimerase / N-acetylmannosamine kinase (GNE, K12409).
(3) N-Acetyl-D-mannosamine 6-phosphate => N-Acetylneuraminate 9-phosphate. Reaction R04435: N-Acetylneuraminate 9-phosphate + Orthophosphate <=> N-Acetyl-D-mannosamine 6-phosphate + Phosphoenolpyruvate + H2O [EC 2.5.1.56, 2.5.1.57]. Catalysed by N-acetylneuraminate synthase (neuB, nnaB, K01654); sialic acid synthase (NANS, SAS, K05304).
(4) N-Acetylneuraminate 9-phosphate => N-Acetylneuraminate. Reaction R01805: N-Acetylneuraminate 9-phosphate + H2O <=> N-Acetylneuraminate + Orthophosphate [EC 3.1.3.29]. Catalysed by N-acylneuraminate-9-phosphatase (NANP, K01097).
(5) N-Acetylneuraminate <=> CMP-N-acetylneuraminate. Reaction R01117: CTP + N-Acetylneuraminate <=> Diphosphate + CMP-N-acetylneuraminate [EC 2.7.7.43]. Catalysed by N-acylneuraminate cytidylyltransferase (neuA, nnaC, K00983); N-acylneuraminate/3-deoxy-D-glycero-D-galacto-nononate cytidylyltransferase (CMAS, K21749).
(6) CMP-N-acetylneuraminate <=> CMP-N-glycoloylneuraminate. Reaction R01115: CMP-N-acetylneuraminate + 2 Ferrocytochrome b5 + Oxygen + 2 H+ <=> CMP-N-glycoloylneuraminate + 2 Ferricytochrome b5 + H2O [EC 1.14.18.2]. Catalysed by CMP-N-acetylneuraminate monooxygenase (CMAH, K08080).

UDP-MurNAc biosynthesis, Fru-6P => UDP-MurNAc (module M00995):
(1) D-Fructose 6-phosphate => D-Glucosamine 6-phosphate. Reaction R00768: L-Glutamine + D-Fructose 6-phosphate <=> L-Glutamate + D-Glucosamine 6-phosphate [EC 2.6.1.16]. Catalysed by glutamine---fructose-6-phosphate transaminase (isomerizing) (glmS, GFPT, K00820).
(2) D-Glucosamine 6-phosphate => alpha-D-Glucosamine 1-phosphate. Reaction R02060: alpha-D-Glucosamine 1-phosphate <=> D-Glucosamine 6-phosphate [EC 5.4.2.10]. Catalysed by phosphoglucosamine mutase (glmM, K03431); phosphogalactosamine/phosphoglucosamine mutase (K28126).
(3) alpha-D-Glucosamine 1-phosphate => N-Acetyl-alpha-D-glucosamine 1-phosphate. Reaction R05332: Acetyl-CoA + alpha-D-Glucosamine 1-phosphate <=> CoA + N-Acetyl-alpha-D-glucosamine 1-phosphate [EC 2.3.1.157]. Catalysed by bifunctional UDP-N-acetylglucosamine pyrophosphorylase / glucosamine-1-phosphate N-acetyltransferase (glmU, K04042); UDP-N-acetylglucosamine diphosphorylase / glucose-1-phosphate thymidylyltransferase / UDP-N-acetylgalactosamine diphosphorylase / glucosamine-1-phosphate N-acetyltransferase / galactosamine-1-phosphate N-acetyltransferase (K23144); glucosamine-1-phosphate N-acetyltransferase (glmU, K28192).
(4) N-Acetyl-alpha-D-glucosamine 1-phosphate => UDP-N-acetyl-alpha-D-glucosamine. Reaction R00416: UTP + N-Acetyl-alpha-D-glucosamine 1-phosphate <=> Diphosphate + UDP-N-acetyl-alpha-D-glucosamine [EC 2.7.7.23]. Catalysed by UDP-N-acetylglucosamine/UDP-N-acetylgalactosamine diphosphorylase (UAP1, K00972); bifunctional UDP-N-acetylglucosamine pyrophosphorylase / glucosamine-1-phosphate N-acetyltransferase (glmU, K04042); UDP-N-acetylglucosamine pyrophosphorylase (glmU, K11528); UDP-N-acetylglucosamine diphosphorylase / glucose-1-phosphate thymidylyltransferase / UDP-N-acetylgalactosamine diphosphorylase / glucosamine-1-phosphate N-acetyltransferase / galactosamine-1-phosphate N-acetyltransferase (K23144).
(5) UDP-N-acetyl-alpha-D-glucosamine => UDP-N-acetyl-3-(1-carboxyvinyl)-D-glucosamine. Reaction R00660: Phosphoenolpyruvate + UDP-N-acetyl-alpha-D-glucosamine <=> UDP-N-acetyl-3-(1-carboxyvinyl)-D-glucosamine + Orthophosphate [EC 2.5.1.7]. Catalysed by UDP-N-acetylglucosamine 1-carboxyvinyltransferase (murA, K00790).
(6) UDP-N-acetyl-3-(1-carboxyvinyl)-D-glucosamine => UDP-N-acetylmuramate. Reaction R03191: UDP-N-acetylmuramate + NAD+ <=> UDP-N-acetyl-3-(1-carboxyvinyl)-D-glucosamine + NADH + H+ [EC 1.3.1.98]. Catalysed by UDP-N-acetylmuramate dehydrogenase (murB, K00075). Alternatively: Reaction R03192: UDP-N-acetylmuramate + NADP+ <=> UDP-N-acetyl-3-(1-carboxyvinyl)-D-glucosamine + NADPH + H+ [EC 1.3.1.98]. Catalysed by UDP-N-acetylmuramate dehydrogenase (murB, K00075).

CMP-Pse5Ac7Ac biosynthesis, UDP-GlcNAc => CMP-Pse5Ac7Ac (module M01007):
(1) UDP-N-acetyl-alpha-D-glucosamine => UDP-2-acetamido-2,6-dideoxy-beta-L-arabino-hexos-4-ulose. Reaction R09697 (pseB, elg1), as in step 1 of module M01008.
(2) UDP-2-acetamido-2,6-dideoxy-beta-L-arabino-hexos-4-ulose => UDP-4-amino-4,6-dideoxy-N-acetyl-beta-L-altrosamine. Reaction R09825: UDP-4-amino-4,6-dideoxy-N-acetyl-beta-L-altrosamine + 2-Oxoglutarate <=> UDP-2-acetamido-2,6-dideoxy-beta-L-arabino-hexos-4-ulose + L-Glutamate [EC 2.6.1.92]. Catalysed by UDP-4-amino-4,6-dideoxy-L-N-acetyl-beta-L-altrosamine transaminase (pseC, K15895).
(3) UDP-4-amino-4,6-dideoxy-N-acetyl-beta-L-altrosamine => UDP-2,4-bis(acetamido)-2,4,6-trideoxy-beta-L-altropyranose. Reaction R09842: UDP-4-amino-4,6-dideoxy-N-acetyl-beta-L-altrosamine + Acetyl-CoA <=> UDP-2,4-bis(acetamido)-2,4,6-trideoxy-beta-L-altropyranose + CoA [EC 2.3.1.202]. Catalysed by UDP-4-amino-4,6-dideoxy-N-acetyl-beta-L-altrosamine N-acetyltransferase (pseH, K15896).
(4) UDP-2,4-bis(acetamido)-2,4,6-trideoxy-beta-L-altropyranose => 2,4-Bis(acetamido)-2,4,6-trideoxy-beta-L-altropyranose. Reaction R09834: UDP-2,4-bis(acetamido)-2,4,6-trideoxy-beta-L-altropyranose + H2O <=> 2,4-Bis(acetamido)-2,4,6-trideoxy-beta-L-altropyranose + UDP [EC 3.6.1.57]. Catalysed by UDP-2,4-diacetamido-2,4,6-trideoxy-beta-L-altropyranose hydrolase (pseG, K15897).
(5) 2,4-Bis(acetamido)-2,4,6-trideoxy-beta-L-altropyranose => Pseudaminic acid. Reaction R09841: 2,4-Bis(acetamido)-2,4,6-trideoxy-beta-L-altropyranose + Phosphoenolpyruvate + H2O <=> Pseudaminic acid + Orthophosphate [EC 2.5.1.97]. Catalysed by pseudaminic acid synthase (pseI, neuB3, K15898).
(6) Pseudaminic acid => CMP-pseudaminic acid. Reaction R09843: Pseudaminic acid + CTP <=> CMP-pseudaminic acid + Diphosphate [EC 2.7.7.81]. Catalysed by pseudaminic acid cytidylyltransferase (pseF, K15899).

ADP-LDmanHep biosynthesis, sedoheptulose-7P => ADP-LDmanHep (module M00064):
(1) Reaction R05645: Sedoheptulose 7-phosphate <=> D-glycero-beta-D-manno-Heptose 7-phosphate [EC 5.3.1.28]. Catalysed by D-sedoheptulose 7-phosphate isomerase (gmhA, lpcA, K03271).
(2) D-glycero-beta-D-manno-Heptose 7-phosphate => D-glycero-beta-D-manno-Heptose 1,7-bisphosphate. Reaction R05646: ATP + D-glycero-beta-D-manno-Heptose 7-phosphate <=> ADP + D-glycero-beta-D-manno-Heptose 1,7-bisphosphate [EC 2.7.1.167]. Catalysed by D-beta-D-heptose 7-phosphate kinase / D-beta-D-heptose 1-phosphate adenosyltransferase (gmhC, hldE, K03272); D-glycero-beta-D-manno-heptose-7-phosphate kinase (rfaE1, K21344).
(3) D-glycero-beta-D-manno-Heptose 1,7-bisphosphate => D-glycero-beta-D-manno-Heptose 1-phosphate. Reaction R05647: D-glycero-beta-D-manno-Heptose 1,7-bisphosphate + H2O <=> D-glycero-beta-D-manno-Heptose 1-phosphate + Orthophosphate [EC 3.1.3.82]. Catalysed by D-glycero-D-manno-heptose 1,7-bisphosphate phosphatase (gmhB, K03273).
(4) D-glycero-beta-D-manno-Heptose 1-phosphate => ADP-D-glycero-beta-D-manno-heptose. Reaction R05644: ATP + D-glycero-beta-D-manno-Heptose 1-phosphate <=> Diphosphate + ADP-D-glycero-beta-D-manno-heptose [EC 2.7.7.70]. Catalysed by D-beta-D-heptose 7-phosphate kinase / D-beta-D-heptose 1-phosphate adenosyltransferase (gmhC, hldE, K03272); D-glycero-beta-D-manno-heptose 1-phosphate adenylyltransferase (rfaE2, K21345).
(5) Reaction R05176: ADP-D-glycero-beta-D-manno-heptose <=> ADP-L-glycero-beta-D-manno-heptose [EC 5.1.3.20]. Catalysed by ADP-L-glycero-D-manno-heptose 6-epimerase (gmhD, rfaD, K03274).

dTDP-L-mycarose biosynthesis (module M00798):
(1) dTDP-4-oxo-6-deoxy-D-glucose => dTDP-3,4-dioxo-2,6-dideoxy-D-glucose. Reaction R05518: dTDP-4-oxo-6-deoxy-D-glucose <=> dTDP-3,4-dioxo-2,6-dideoxy-D-glucose + H2O [EC 4.2.1.159]. Catalysed by dTDP-4-dehydro-6-deoxy-alpha-D-glucopyranose 2,3-dehydratase (evaA, eryBVI, K16435).
(2) dTDP-3,4-dioxo-2,6-dideoxy-D-glucose => dTDP-4-oxo-2,6-dideoxy-D-allose. Reaction R11051: dTDP-3,4-dioxo-2,6-dideoxy-D-glucose + NADPH + H+ <=> dTDP-4-oxo-2,6-dideoxy-D-allose + NADP+ [EC 1.1.1.-]. Catalysed by NDP-hexose C3-ketoreductase / dTDP-4-oxo-2-deoxy-alpha-D-pentos-2-ene 2,3-reductase (eryBII, tylCII, K13315).
(3) dTDP-4-oxo-2,6-dideoxy-D-allose => dTDP-3-methyl-4-oxo-2,6-dideoxy-D-glucose. Reaction R08933: S-Adenosyl-L-methionine + dTDP-4-oxo-2,6-dideoxy-D-allose <=> S-Adenosyl-L-homocysteine + dTDP-3-methyl-4-oxo-2,6-dideoxy-D-glucose [EC 2.1.1.-]. Catalysed by NDP-4-keto-2,6-dideoxyhexose 3-C-methyltransferase (eryBIII, tylCIII, K13317).
(4) Reaction R08934: dTDP-3-methyl-4-oxo-2,6-dideoxy-D-glucose <=> dTDP-3-methyl-4-oxo-2,6-dideoxy-L-allose [EC 5.1.3.-]. Catalysed by NDP-hexose 5-epimerase (tylCVII, tylK, K13316); 5-epimerase (evaD, eryBVII, K16438).
(5) dTDP-3-methyl-4-oxo-2,6-dideoxy-L-allose => dTDP-L-mycarose. Reaction R06436: dTDP-3-methyl-4-oxo-2,6-dideoxy-L-allose + NADPH + H+ <=> dTDP-L-mycarose + NADP+ [EC 1.1.1.-]. Catalysed by dTDP-4-keto-6-deoxy-L-hexose 4-reductase (eryBIV, tylCIV, K13318).

dTDP-L-oleandrose biosynthesis (module M00799):
(1) dTDP-4-oxo-6-deoxy-D-glucose => dTDP-3,4-dioxo-2,6-dideoxy-D-glucose. Reaction R05518 (evaA), as in step 1 of module M00798.
(2) dTDP-3,4-dioxo-2,6-dideoxy-D-glucose => dTDP-4-oxo-2,6-dideoxy-D-allose. Reaction R11051 (eryBII), as in step 2 of module M00798.
(3) Reaction R06433: dTDP-4-oxo-2,6-dideoxy-D-allose <=> dTDP-4-oxo-2,6-dideoxy-L-mannose [EC 5.1.3.-]. Catalysed by 5-epimerase (evaD, eryBVII, K16438).
(4) dTDP-4-oxo-2,6-dideoxy-L-mannose => dTDP-3-O-methyl-4-oxo-2,6-dideoxy-L-mannose. Reaction R11041: S-Adenosyl-L-methionine + dTDP-4-oxo-2,6-dideoxy-L-mannose <=> S-Adenosyl-L-homocysteine + dTDP-3-O-methyl-4-oxo-2,6-dideoxy-L-mannose [EC 2.1.1.-]. Catalysed by 3-O-methyltransferase (aveBVII, avrH, K19856).
(5) Reaction R11042: dTDP-3-O-methyl-4-oxo-2,6-dideoxy-L-mannose <=> dTDP-L-oleandrose. Catalysed by dTDP-4-keto-6-deoxy-L-hexose 4-reductase (aveBIV, avrE, K19857).

dTDP-D-forosamine biosynthesis (module M00802):
(1) dTDP-4-oxo-6-deoxy-D-glucose => dTDP-3,4-dioxo-2,6-dideoxy-D-glucose. Reaction R05518 (evaA), as in step 1 of module M00798.
(2) dTDP-3,4-dioxo-2,6-dideoxy-D-glucose => dTDP-4-oxo-2,6-dideoxy-D-glucose. Reaction R05526: dTDP-3,4-dioxo-2,6-dideoxy-D-glucose + NADPH + H+ <=> dTDP-4-oxo-2,6-dideoxy-D-glucose + NADP+ [EC 1.1.1.384]. Catalysed by dTDP-3,4-didehydro-2,6-dideoxy-alpha-D-glucose 3-reductase (spnN, oleW, K13327).
(3) dTDP-4-oxo-2,6-dideoxy-D-glucose => dTDP-4-oxo-2,3,6-trideoxy-D-glucose. Reaction R08930: dTDP-4-oxo-2,6-dideoxy-D-glucose + Reduced ferredoxin + H+ <=> dTDP-4-oxo-2,3,6-trideoxy-D-glucose + H2O + Oxidized ferredoxin [EC 4.2.1.164]. Catalysed by dTDP-4-dehydro-2,6-dideoxy-D-glucose 3-dehydratase (spnQ, K13328).
(4) dTDP-4-oxo-2,3,6-trideoxy-D-glucose => dTDP-4-amino-2,3,4,6-tetradeoxy-D-glucose. Reaction R08931: dTDP-4-oxo-2,3,6-trideoxy-D-glucose + L-Glutamate <=> dTDP-4-amino-2,3,4,6-tetradeoxy-D-glucose + 2-Oxoglutarate [EC 2.6.1.110]. Catalysed by dTDP-4-dehydro-2,3,6-trideoxy-D-glucose 4-aminotransferase (spnR, K13329).
(5) dTDP-4-amino-2,3,4,6-tetradeoxy-D-glucose => dTDP-D-forosamine. Reaction R08932: dTDP-4-amino-2,3,4,6-tetradeoxy-D-glucose + 2 S-Adenosyl-L-methionine <=> dTDP-D-forosamine + 2 S-Adenosyl-L-homocysteine [EC 2.1.1.324]. Catalysed by dTDP-4-amino-2,3,4,6-tetradeoxy-D-glucose N,N-dimethyltransferase (spnS, K13330).

dTDP-L-megosamine biosynthesis (module M00800):
(1) dTDP-4-oxo-6-deoxy-D-glucose => dTDP-3,4-dioxo-2,6-dideoxy-D-glucose. Reaction R05518 (evaA), as in step 1 of module M00798.
(2) dTDP-3,4-dioxo-2,6-dideoxy-D-glucose => dTDP-3-amino-2,3,6-trideoxy-4-keto-D-glucose. Reaction R06631: dTDP-3,4-dioxo-2,6-dideoxy-D-glucose + L-Glutamate <=> dTDP-3-amino-2,3,6-trideoxy-4-keto-D-glucose + 2-Oxoglutarate [EC 2.6.1.-]. Catalysed by dTDP-3-amino-2,3,6-trideoxy-4-keto-D-glucose/dTDP-3-amino-3,4,6-trideoxy-alpha-D-glucose/dTDP-2,6-dideoxy-D-kanosamine transaminase (evaB, megDII, K16436).
(3) dTDP-3-amino-2,3,6-trideoxy-4-keto-D-glucose => dTDP-3-N,N-dimethylamino-2,3,6-trideoxy-4-keto-D-glucose. Reaction R11045: 2 S-Adenosyl-L-methionine + dTDP-3-amino-2,3,6-trideoxy-4-keto-D-glucose <=> 2 S-Adenosyl-L-homocysteine + dTDP-3-N,N-dimethylamino-2,3,6-trideoxy-4-keto-D-glucose [EC 2.1.1.-]. Catalysed by dTDP-3-amino-2,3,6-trideoxy-4-keto-D-glucose/dTDP-3-amino-3,4,6-trideoxy-alpha-D-glucopyranose N,N-dimethyltransferase (megDIII, K13326).
(4) Reaction R11046: dTDP-3-N,N-dimethylamino-2,3,6-trideoxy-4-keto-D-glucose <=> dTDP-3-N,N-dimethylamino-4-oxo-2,3,6-trideoxy-L-allose [EC 5.1.3.-]. Catalysed by 5-epimerase (evaD, eryBVII, K16438).
(5) Reaction R11047: dTDP-3-N,N-dimethylamino-4-oxo-2,3,6-trideoxy-L-allose <=> dTDP-L-megosamine. Catalysed by dTDP-4-keto-6-deoxyhexose 4-ketoreductase (megDV, K13322).

dTDP-D-Fuc3NAc biosynthesis, Glc-1P => dTDP-D-Fuc3NAc (module M01023):
(1) D-Glucose 1-phosphate => dTDP-glucose. Reaction R02328: dTTP + D-Glucose 1-phosphate <=> Diphosphate + dTDP-glucose [EC 2.7.7.24]. Catalysed by glucose-1-phosphate thymidylyltransferase (rfbA, rmlA, K00973); UDP-N-acetylglucosamine diphosphorylase / glucose-1-phosphate thymidylyltransferase / UDP-N-acetylgalactosamine diphosphorylase / glucosamine-1-phosphate N-acetyltransferase / galactosamine-1-phosphate N-acetyltransferase (K23144).
(2) dTDP-glucose => dTDP-4-oxo-6-deoxy-D-glucose. Reaction R06513: dTDP-glucose <=> dTDP-4-oxo-6-deoxy-D-glucose + H2O [EC 4.2.1.46]. Catalysed by dTDP-glucose 4,6-dehydratase (rfbB, rmlB, K01710).
(3) Reaction R09904: dTDP-4-oxo-6-deoxy-D-glucose <=> dTDP-3-dehydro-6-deoxy-alpha-D-galactopyranose [EC 5.3.2.3]. Catalysed by TDP-4-oxo-6-deoxy-alpha-D-glucose-3,4-oxoisomerase (fdtA, K20679).
(4) dTDP-3-dehydro-6-deoxy-alpha-D-galactopyranose => dTDP-3-amino-3,6-dideoxy-alpha-D-galactopyranose. Reaction R09824: dTDP-3-amino-3,6-dideoxy-alpha-D-galactopyranose + 2-Oxoglutarate <=> dTDP-3-dehydro-6-deoxy-alpha-D-galactopyranose + L-Glutamate [EC 2.6.1.90]. Catalysed by dTDP-3-amino-3,6-dideoxy-alpha-D-galactopyranose transaminase (fdtB, K20680).
(5) dTDP-3-amino-3,6-dideoxy-alpha-D-galactopyranose => dTDP-3-acetamido-3,6-dideoxy-alpha-D-galactopyranose. Reaction R09873: Acetyl-CoA + dTDP-3-amino-3,6-dideoxy-alpha-D-galactopyranose <=> CoA + dTDP-3-acetamido-3,6-dideoxy-alpha-D-galactopyranose [EC 2.3.1.197]. Catalysed by dTDP-3-amino-3,6-dideoxy-alpha-D-galactopyranose 3-N-acetyltransferase (fdtC, K20681).

CDP-Tyv biosynthesis, Glc-1P => CDP-Par => CDP-Tyv (module M01029):
(1) D-Glucose 1-phosphate => CDP-glucose. Reaction R00956: CTP + D-Glucose 1-phosphate <=> Diphosphate + CDP-glucose [EC 2.7.7.33]. Catalysed by glucose-1-phosphate cytidylyltransferase (rfbF, K00978).
(2) CDP-glucose => CDP-4-dehydro-6-deoxy-D-glucose. Reaction R02426: CDP-glucose <=> CDP-4-dehydro-6-deoxy-D-glucose + H2O [EC 4.2.1.45]. Catalysed by CDP-glucose 4,6-dehydratase (rfbG, K01709).
(3) CDP-4-dehydro-6-deoxy-D-glucose => CDP-4-dehydro-3,6-dideoxy-D-glucose. Reaction R03391: CDP-4-dehydro-3,6-dideoxy-D-glucose + NAD+ + H2O <=> CDP-4-dehydro-6-deoxy-D-glucose + NADH + H+ [EC 1.17.1.1]. Catalysed by CDP-4-dehydro-6-deoxyglucose reductase, E3 (ascD, ddhD, K00523); CDP-4-dehydro-6-deoxyglucose reductase, E1 (ascC, ddhC, K12452). Alternatively: Reaction R03392: CDP-4-dehydro-3,6-dideoxy-D-glucose + NADP+ + H2O <=> CDP-4-dehydro-6-deoxy-D-glucose + NADPH + H+ [EC 1.17.1.1]. Catalysed by CDP-4-dehydro-6-deoxyglucose reductase, E3 (ascD, ddhD, K00523); CDP-4-dehydro-6-deoxyglucose reductase, E1 (ascC, ddhC, K12452).
(4) CDP-4-dehydro-3,6-dideoxy-D-glucose => CDP-3,6-dideoxy-D-glucose. Reaction R04265: CDP-3,6-dideoxy-D-glucose + NADP+ <=> CDP-4-dehydro-3,6-dideoxy-D-glucose + NADPH + H+ [EC 1.1.1.342]. Catalysed by CDP-paratose synthetase (rfbS, K12453).
(5) Reaction R04266: CDP-3,6-dideoxy-D-glucose <=> CDP-3,6-dideoxy-D-mannose [EC 5.1.3.10]. Catalysed by CDP-paratose 2-epimerase (rfbE, K12454).

CDP-Asc biosynthesis, Glc-1P => CDP-Asc (module M01031):
(1) D-Glucose 1-phosphate => CDP-glucose. Reaction R00956 (rfbF), as in step 1 of module M01029.
(2) CDP-glucose => CDP-4-dehydro-6-deoxy-D-glucose. Reaction R02426 (rfbG), as in step 2 of module M01029.
(3) CDP-4-dehydro-6-deoxy-D-glucose => CDP-4-dehydro-3,6-dideoxy-D-glucose. Reaction R03391 (ascD, ascC), as in step 3 of module M01029. Alternatively: Reaction R03392 (ascD, ascC), as in step 3 of module M01029.
(4) Reaction R08708: CDP-4-dehydro-3,6-dideoxy-D-glucose <=> CDP-4-dehydro-3,6-dideoxy-D-glucose epimer [EC 5.1.3.-]. Catalysed by CDP-3, 6-dideoxy-D-glycero-D-glycero-4-hexulose-5-epimerase (ascE, K15857).
(5) CDP-4-dehydro-3,6-dideoxy-D-glucose epimer => CDP-ascarylose. Reaction R08709: CDP-4-dehydro-3,6-dideoxy-D-glucose epimer + NADH + H+ <=> CDP-ascarylose + NAD+ [EC 1.1.1.-]. Catalysed by CDP-3, 6-dideoxy-D-glycero-L-glycero-4-hexulose-4-reductase (ascF, K15858). Alternatively: Reaction R08710: CDP-4-dehydro-3,6-dideoxy-D-glucose epimer + NADPH + H+ <=> CDP-ascarylose + NADP+ [EC 1.1.1.-]. Catalysed by CDP-3, 6-dideoxy-D-glycero-L-glycero-4-hexulose-4-reductase (ascF, K15858).

UDP-ManNAc3NAcA biosynthesis, UDP-GlcNAc => UDP-ManNAc3NAcA (module M01035):
(1) UDP-N-acetyl-alpha-D-glucosamine => UDP-N-acetyl-2-amino-2-deoxy-D-glucuronate. Reaction R00421: UDP-N-acetyl-alpha-D-glucosamine + 2 NAD+ + H2O <=> UDP-N-acetyl-2-amino-2-deoxy-D-glucuronate + 2 NADH + 2 H+ [EC 1.1.1.136]. Catalysed by UDP-N-acetyl-D-glucosamine/UDP-N-acetyl-D-galactosamine dehydrogenase (wbpO, K02474); UDP-N-acetyl-D-glucosamine dehydrogenase (wbpA, K13015); UDP-N-acetylglucosamine 6-dehydrogenase (tviB, vipA, K22926).
(2) UDP-N-acetyl-2-amino-2-deoxy-D-glucuronate => UDP-2-acetamido-2-deoxy-alpha-D-ribo-hex-3-uluronate. Reaction R10140: UDP-N-acetyl-2-amino-2-deoxy-D-glucuronate + NAD+ <=> UDP-2-acetamido-2-deoxy-alpha-D-ribo-hex-3-uluronate + NADH + H+ [EC 1.1.1.335]. Catalysed by UDP-N-acetyl-2-amino-2-deoxyglucuronate dehydrogenase (wbpB, K13016); UDP-N-acetyl-2-amino-2-deoxyglucuronate dehydrogenase (wlbA, bplA, K13020).
